Organism: Shewanella pealeana ATCC 700345
Source: RegPrecise 3
Regulator type: RNA regulatory element
Size: 4 genes in 1 operons
Method: comparative genomics reconstruction; positions are relative to the first gene's start codon

Regulated operons:
Operon leuA-leuB-leuC-leuD
  Element: GGAGGACTTAGTGCT... at -136 (score 17.7)
  leuA (Spea_3828): 2-isopropylmalate synthase (EC 2.3.3.13)
  leuB (Spea_3827): 3-isopropylmalate dehydrogenase (EC 1.1.1.85)
  leuC (Spea_3826): 3-isopropylmalate dehydratase large subunit (EC 4.2.1.33)
  leuD (Spea_3825): 3-isopropylmalate dehydratase small subunit (EC 4.2.1.33)

Regulon: Leu_leader regulon
Biological process: Branched-chain amino acid biosynthesis
Regulator family: RF00512
Regulog: Leu_leader - Shewanellaceae
